Reaction: H(+) + ADP + 6-phospho-D-gluconate = D-gluconate + ATP
Mass and charge balanced.
Compounds:
- H(+) (MNXM1; mnx:PROTON), H, charge 1, SMILES [H+]
- ADP (MNXM40333; chebi:456216), C10H12N5O10P2, charge -3, SMILES NC1=NC=NC2=C1N=CN2[C@@H]1O[C@H](COP(=O)([O-])OP(=O)([O-])[O-])[C@@H](O)[C@H]1O
- 6-phospho-D-gluconate (MNXM734080; chebi:58759), C6H10O10P, charge -3, SMILES O=C([O-])[C@H](O)[C@@H](O)[C@H](O)[C@H](O)COP(=O)([O-])[O-]
- D-gluconate (MNXM341; chebi:18391), C6H11O7, charge -1, SMILES O=C([O-])[C@H](O)[C@@H](O)[C@H](O)[C@H](O)CO
- ATP (MNXM3; chebi:30616), C10H12N5O13P3, charge -4, SMILES NC1=NC=NC2=C1N=CN2[C@@H]1O[C@H](COP(=O)([O-])OP(=O)([O-])OP(=O)([O-])[O-])[C@@H](O)[C@H]1O

The same reaction in each source database:
- BiGG: 6-Phospho-D-gluconate + ADP C10H12N5O10P2 + H+ = ATP C10H12N5O13P3 + D-Gluconate
- BiGG: 6-Phospho-D-gluconate + ADP C10H12N5O10P2 = ATP C10H12N5O13P3 + D-Gluconate
- BiGG: ADP C10H12N5O10P2 + H+ + 6-Phospho-D-gluconate = ATP C10H12N5O13P3 + D Gluconate C6H11O7
- BiGG: 6-Phospho-D-gluconate + ADP C10H12N5O10P2 + H+ = ATP C10H12N5O13P3 + D Gluconate C6H11O7
- KEGG: ATP + D-Gluconic acid <=> ADP + 6-Phospho-D-gluconate
- MetaCyc: ATP + D-gluconate => H+ + D-gluconate 6-phosphate + ADP
- Rhea: D-gluconate + ATP = 6-phospho-D-gluconate + ADP + H(+)
- SABIO-RK: ATP + D-Gluconate = ADP + 6-Phospho-D-gluconate
- ModelSEED: ATP + GLCN = ADP + H+ + 6-Phospho-D-gluconate
- VMH: ATP + D-gluconate => h + ADP + 6-Phospho-D-gluconate

Names: Gluconokinase; Gluconatekinase,glycosomal; ATP:D-gluconate 6-phosphotransferase; ATP:D-Gluconate 6-phosphotransferase; R01737; gluconate kinase; gluconokinase (phosphorylating); R_GNKh; gluconokinase
EC numbers: 2.7.1.12 (gluconokinase)
Source identifiers: BiGG GNK, BiGG GNK_1, BiGG GNKg, BiGG GNKh, BiGG GNKr, KEGG R01737, MetaCyc GLUCONOKIN-RXN, Rhea 19433, SABIO-RK 1845, ModelSEED rxn01275, ModelSEED rxn34226, VMH GNK, VMH RE0124C
MetaNetX MNXR100390
